Reaction: ethanol + N-Benzoyl-arginine = Bz-Arg-OEt + H2O
Mass and charge balanced.

The same reaction in each source database:
- SABIO-RK: H2O + N-Benzoyl-L-arginine ethyl ester = Ethanol + N-Benzoyl-arginine

Names: mannan-binding lectin-associated serine protease-2; complement subcomponent C1s; subtilisin
EC numbers: 3.4.21; 3.4.21.104 (mannan-binding lectin-associated serine protease-2); 3.4.21.42 (complement subcomponent C1s); 3.4.21.62 (subtilisin)
Source identifiers: SABIO-RK 13481
MetaNetX MNXR141602
